Suppression, Estrogen receptor (ER) activity leads to Decrease, E2 blood concentrations at hypothalamus
Key event relationship 1086, AOP-Wiki
Upstream event: Suppression, Estrogen receptor (ER) activity
Downstream event: Decrease, E2 blood concentrations at hypothalamus

Part of:
- Antiestrogen activity leading to ovarian adenomas and granular cell tumors in the mouse (AOP 165)